APOOL (Homo sapiens): relations recorded in Comparative Toxicogenomics Database

APOOL is affected by 2,3,7,8-tetrachlorodibenzodioxine [PMID 17101203]; Arsenic [PMID 25304211]; N(alpha)-methyl-L-tryptophan [PMID 31054353]; aflatoxin B1 [PMID 27153756]; aristolochic acid A [PMID 33212167]; benzo[a]pyrene [PMID 27901495]; bortezomib [PMID 20977926]; caffeine [PMID 35688186]; cisplatin [PMID 27594783]; copper(II) sulfate [PMID 19549813]; cyclosporin A [PMID 25562108]; dicrotophos [PMID 28302478]; formaldehyde [PMID 23649840]; glycidyl methacrylate [PMID 36641056]; isotretinoin [PMID 20436886]; methylmercury chloride [PMID 28001369]; paracetamol [PMID 21420995, 33387578]; temozolomide [PMID 31758290]; valproic acid [PMID 15901671, 23179753, 29154799].